# Dodecanoic acid
Organism: Homo sapiens

Receptors in cell-cell communication lists:
FFAR1 (Free fatty acid receptor 1): listed by MetaLinksDB; metabolite binding; score 907
GPR84 (G protein-coupled receptor 84): listed by MetaLinksDB; metabolite activation
HNF4A (Hepatocyte nuclear factor 4-alpha): listed by MetaLinksDB; metabolite inhibition; score 800
TLR4 (Toll-like receptor 4): listed by MetaLinksDB; metabolite binding; score 825